ssc-miR-361-3p
Sus scrofa, miRTarBase

Content: experimentally tested microRNA to target interactions; genes are those of the organism named

Repressed targets with strong evidence (1):
- FSHB (follicle stimulating hormone subunit beta): Luciferase reporter assay, qRT-PCR, Western blot (site UCCAGGAAUGCAGAGUGCUGGGGC, UCCAGGAAUGCAGAGUG------C); PMID 27998941
